Organism: Escherichia coli K-12 MG1655
EC: 1.11.1.21
General function: Involved in catalase activity
Specific function: Bifunctional enzyme with both catalase and broad- spectrum peroxidase activity. Displays also NADH oxidase, INH lyase and isonicotinoyl-NAD synthase activity

Reactions:
L-Phenylalanine + Oxygen <=> 2-Phenylacetamide + Carbon dioxide
Coniferyl alcohol <=> Guaiacyl lignin
Sinapyl alcohol <=> Syringyl lignin
4-Coumaryl alcohol <=> p-Hydroxyphenyl lignin
5-Hydroxyconiferyl alcohol <=> 5-Hydroxy-guaiacyl lignin
Reduced acceptor + Hydrogen peroxide <=> Acceptor + Water + Oxygen
L-Phenylalanine + Oxygen <=> Carbon dioxide + Sinapyl alcohol
Donor + Hydrogen peroxide => oxidized donor + 2 Water

Metabolites:
3-Hydroxyanthranilic acid; Carbon dioxide; Cinnavalininate; Formaldehyde; Hydrogen ion; Hydrogen peroxide; L-Phenylalanine; Manganese; Methanol; Oxygen; Pyridoxal 5'-phosphate; Superoxide anion; Water

Gene Ontology:
Function: antioxidant activity; binding; catalase activity; cation binding; heme binding; ion binding; iron ion binding; metal ion binding; peroxidase activity; transition metal ion binding
Process: metabolic process; oxidation reduction; response to oxidative stress; response to stimulus; response to stress

References:
PMID 8265357, PMID 9278503, PMID 15388929, PMID 374409, PMID 12832453, PMID 16738553, PMID 8346018, PMID 18178143, PMID 3045098

Protein: Catalase-peroxidase (katG, b3942, UniProt P13029); also called CP, Hydroperoxidase I, HPI, Peroxidase/catalase